One subsystem of iB21_1397, a genome-scale metabolic model of Escherichia coli BL21(DE3): 14 reactions and 25 genes.

- Cys Gly + H2O → L-Cysteine + Glycine in the cytosol. Alanyl aminopeptidase (cys-gly) (EC 3.4.11.2, 3.4.13.18, 3.4.11.23, 3.4.11.1, 3.4.13.-), encoded by pepD [B21_00235] or pepN [B21_00943] or pepA [B21_04090] or pepB [B21_02379].
- L-Cysteine + H2O → Hydrogen sulfide + Ammonium + Pyruvate in the cytosol. Cysteine Desulfhydrase (EC 4.4.1.28, 4.4.1.8, 4.4.1.1), encoded by tnaA [B21_03536] or metC [B21_02831].
- O-Acetyl-L-serine + Hydrogen sulfide → Acetate + L-Cysteine + H+ in the cytosol. Cysteine synthase (EC 2.5.1.47, 2.5.1.65), encoded by cysK [B21_02275] or cysM [B21_02282].
- D-Cysteine + H2O → Hydrogen sulfide + Ammonium + Pyruvate in the cytosol. D-cysteine desulfhydrase (EC 4.4.1.15), encoded by fliZ.
- 3-Sulfino-L-alanine + 2 H+ → L-Alanine + Sulfur dioxide in the cytosol. L-cysteine sulfinic acid desulfurase (EC 4.1.1.12, 4.4.1.1), encoded by csdA [B21_02622].
- Hydrogen cyanide + Mercaptopyruvate → H+ + Pyruvate + Thiocyanate in the cytosol. 3-mercaptopyruvate sulfurtransferase (EC 2.8.1.2), encoded by sseA [B21_02375].
- ATP + GTP + H2O + Sulfate → Adenosine 5'-phosphosulfate + GDP + Phosphate + Diphosphate in the cytosol. Sulfate adenyltransferase (EC 2.7.7.4), encoded by cysN [B21_02566] and cysD [B21_02567].
- Adenosine 5'-phosphosulfate + ATP → ADP + H+ + 3'-Phosphoadenylyl sulfate in the cytosol. Adenylyl-sulfate kinase (EC 2.7.1.25), encoded by cysC [B21_02565].
- 3'-Phosphoadenylyl sulfate + Reduced thioredoxin → 2 H+ + Adenosine 3',5'-bisphosphate + Sulfite + Oxidized thioredoxin in the cytosol. Phosphoadenylyl-sulfate reductase (thioredoxin) (EC 1.8.4.8), encoded by (cysH [B21_02570] and trxC [B21_02440]) or (cysH [B21_02570] and trxA [B21_03608]).
- H2O + Adenosine 3',5'-bisphosphate → AMP + Phosphate in the cytosol. 3',5'-bisphosphate nucleotidase (EC 3.1.3.7, 3.1.3.97), encoded by cysQ [B21_04049].
- 5 H+ + 3 NADPH + Sulfite → 3 H2O + Hydrogen sulfide + 3 NADP+ in the cytosol. Sulfite reductase (NADPH2) (EC 1.8.1.2), encoded by cysI [B21_02571] and cysJ [B21_02572].
- Glutaredoxin (reduced) + 3'-Phosphoadenylyl sulfate → Glutaredoxin (oxidized) + 2 H+ + Adenosine 3',5'-bisphosphate + Sulfite in the cytosol. Phosphoadenylyl-sulfate reductase (glutaredoxin) (EC 1.8.4.8), encoded by (cysH [B21_02570] and grxA [B21_00860]) or (cysH [B21_02570] and grxB [B21_01068]) or (cysH [B21_02570] and grxD [B21_01614]) or (cysH [B21_02570] and grxC [B21_03419]).
- 2 Reduced glutathione + S-Sulfo-L-cysteine → L-Cysteine + Oxidized glutathione + H+ + Sulfite in the cytosol. S-sulfo-L-cysteine sulfite lyase, no gene assigned.
- Acetyl-CoA + L-Serine ⇌ O-Acetyl-L-serine + CoA in the cytosol. Serine O-acetyltransferase (EC 2.3.1.30), encoded by cysE [B21_03416].

Genes: pepD, pepN, pepA, pepB, cysQ, fliZ, tnaA, metC, cysK, cysM, csdA, cysC, sseA, cysH, trxC, trxA, grxA, grxB, grxD, grxC, cysN, cysD, cysI, cysJ, cysE

Subsystem: Cysteine Metabolism